Target: RAB14
Organism: Homo sapiens
Identifier: P61106
Protein name: Ras-related protein Rab-14

Regulation collected from pathway and interaction resources:
1. Signalling regulators without a cited paper, each activates RAB14: NEK6, PRKCZ [Wang]; PTK2B, TGFBR2 [PhosphoNetworks, Wang]
2. AR (Androgen receptor) regulates transcription of RAB14 [HTRIdb; PMID 20610535]
3. FOXP3 (Forkhead box protein P3) regulates transcription of RAB14 [HTRIdb; PMID 20554955]
4. hsa-miR-451a targets the mRNA of RAB14 [miRTarBase, ncRDeathDB; PMID 21358675, 25201065]
5. hsa-miR-338 targets the mRNA of RAB14 [ncRDeathDB; PMID 25374067]
6. hsa-miR-451b targets the mRNA of RAB14 [ncRDeathDB; PMID 25201065]
7. Binding partners, no direction known: EXOC5 [HuRI, IntAct; PMID 25416956, 32296183]; OCRL [HPRD, Lit-BM-17, SPIKE; PMID 16902405]; RAB11FIP1 [HINT, Lit-BM-17; PMID 19702578, 26032412]

Intercellular roles and location: intracellular